# ZNT1-ZNT4 proton-coupled zinc antiporter complex
Type: complex
Organism: Homo sapiens
Identifier: SIGNOR-C687
Members: SLC30A4, SLC30A1

Targets:
1. ZNT1-ZNT4 proton-coupled zinc antiporter complex (complex) up-regulates the quantity of zinc(2+) (chemical) by relocalization (indirect). PMID 29048339